Relations of Homo sapiens SF3A3 in Comparative Toxicogenomics Database, through Pathway Commons
Gene-to-gene relations here were derived automatically, often by joining two papers through a shared chemical. They need not mean that one gene acts on the other.

SF3A3 has its state changed by OGA.
SF3A3 is affected by 2,4,6-tribromophenol [PMID 31675489]; FR900359 [PMID 37730182]; N-methyl-4-phenylpyridinium [PMID 24806433]; Yessotoxin [PMID 30679557]; aflatoxin B1 [PMID 27153756]; all-trans-retinoic acid [PMID 16054129]; atrazine [PMID 22378314]; benzo[a]pyrene [PMID 27901495]; bisphenol A [PMID 29097150, 33670352]; bisphenol F [PMID 34186270]; caffeine [PMID 35688186]; carbamazepine [PMID 25979313]; decabromodiphenyl ether [PMID 31675489]; doxorubicin [PMID 29803840]; enzyme inhibitor [PMID 23301498]; ivermectin [PMID 32959892]; megestrol acetate [PMID 16939895]; methyl methanesulfonate [PMID 23649840]; phenethyl isothiocyanate; piroxicam [PMID 21858171]; ribonucleotide; torkinib [PMID 30679557].